atl (ZFIN:ZDB-GENE-070117-2150)
Organism: Danio rerio
Type: Gene Ontology causal activity model

Annotated activities:
- ZDB-GENE-070117-2150 acts causally upstream of or within brain morphogenesis [PMID 9007241]
- ZDB-GENE-070117-2150 acts causally upstream of or within brain development [PMID 19051268]